Organism: Saccharomyces pastorianus (strain ATCC 76670 / Carlsberg bottom yeast no.2 / CBS 1503 / CLIB 180 / NBRC 10610 / NRRL Y-1525) (Saaz-type lager yeast) (Saccharomyces monacensis)

Sub-pathway: (R)-mevalonate from acetyl-CoA
Step 1 of 3: Acetyl-CoA acetyltransferase, gene ERG10, UniProt P10551, EC 2.3.1.9
  2 acetyl-CoA = acetoacetyl-CoA + CoA [RHEA:21036] PMID:2900076
  Location: Cytoplasm
  Evidence for the pathway: experimental (PMID:2900076)

Pathway: (R)-mevalonate biosynthesis (metabolic intermediate biosynthesis) in Saccharomyces pastorianus (strain ATCC 76670 / Carlsberg bottom yeast no.2 / CBS 1503 / CLIB 180 / NBRC 10610 / NRRL Y-1525) (Saaz-type lager yeast) (Saccharomyces monacensis).
